SynGO synapse annotation of Shisa7
Organism: Mus musculus
Type: Gene Ontology causal activity model
Rationale: Figure 1 c) immunofluorescence microscopy shows Shisa7 co-localization with Homer1 (marker protein of Glut postsynapses.) d) biochemical fractionation shows Shisa7 is enriched in PSD e) Precipitation of Flag-Shisa7 from HEK293 cells using a Flag antibody shows that upon co-expression it binds directly to homomeric GluA1, GluA2 and GluA3 receptors "integral component" based on the protein's transmembrane domain. Experimental description: "Immunoprecipitations were performed on hippocampi of 8-14 week old male and female WT and Shisa7 KO mice" 24/01/2018 Pim - Overexpressed Shisa7 is of mouse species: "The full-length coding DNA for exon4-containing mouse Shisa7 (reference NP_766325.3)"

Annotated activities:
1. activity of Shisa7 [cell fractionation, cell-based assay, confocal microscopy, direct assay, immunodetection assay, over expression analysis, qualitative western immunoblotting: PMID 29199957]
   occurs in: postsynaptic specialization membrane (part of glutamatergic synapse (part of hippocampal formation)) [PMID 29199957]

Gene products: Shisa7